Organism: Homo sapiens

Receptors in cell-cell communication lists:
[this ligand] (Protocadherin gamma-A10): listed by CellChatDB v2, ConnectomeDB2025; PCDH signalling; cell-cell contact; inferred from the human pair; PMID 35253643, 32694982, 20679223, 25171406

Ligand: PCDHGA10
Protein name: Protocadherin gamma-A10